Reactions with no subsystem in Sungouiella intermedia (part 1 of 12)
Subsystem of sintGEM, a genome-scale metabolic model of Sungouiella intermedia. It holds 1939 reactions and 441 genes.

- UDP-D-glucose [cytoplasm] → (1->6)-beta-D-glucan [cell envelope] + H+ [cytoplasm] + UDP [cytoplasm]. 1,6-beta-glucan synthase, encoded by YGR143W [Seq_684]. PMID 8321211.
- 0.907232 (1->3)-beta-D-glucan [cell envelope] + 0.303122 (1->6)-beta-D-glucan [cell envelope] + 0.43805 glycogen [cytoplasm] + 0.861689 mannan [cytoplasm] + 0.167596 trehalose [cytoplasm] → carbohydrate [cytoplasm]. carbohydrate pseudoreaction, no gene assigned.
- 60 ATP + 60 H2O + lipid + protein + carbohydrate + RNA + DNA + cofactor + ion → 60 ADP + biomass + 60 H+ + 60 phosphate in the cytoplasm. biomass pseudoreaction, no gene assigned.
- 3-hexaprenyl-4-hydroxybenzoic acid + 0.5 oxygen → 3-hexaprenyl-4,5-dihydroxybenzoic acid in the cytoplasm. 3-hexaprenyl-4,5-dihydroxybenzoate hydroxylase, encoded by YPL252C [Seq_3915] or YDR376W [Seq_518]. PMID 15792955.
- 3-hexaprenyl-4,5-dihydroxybenzoic acid [cytoplasm] ⇌ 3-hexaprenyl-4,5-dihydroxybenzoic acid [mitochondrion]. 3-hexaprenyl-4,5-dihydroxybenzoate transport, no gene assigned. PMID 11583838.
- 3-hexaprenyl-4-hydroxy-5-methoxybenzoic acid + H+ → 2-hexaprenyl-6-methoxyphenol + CO2 in the mitochondrion. 3-hexaprenyl-4-hydroxy-5-methoxybenzoate decarboxylase, encoded by YDR538W [Seq_3875] and YDR539W [Seq_845]. PMID 15792955.
- 4-amino-4-deoxychorismate → 4-aminobenzoate + H+ + pyruvate in the cytoplasm. 4-aminobenzoate synthase (EC 4.1.3.38), encoded by YMR289W [Seq_1418].
- 4-aminobenzoate [cytoplasm] ⇌ 4-aminobenzoate [extracellular]. 4-aminobenzoate transport, no gene assigned.
- 4-aminobenzoate [cytoplasm] ⇌ 4-aminobenzoate [mitochondrion]. 4-aminobenzoate transport, no gene assigned.
- (R)-lactate [cytoplasm] + pyruvate [mitochondrion] ⇌ (R)-lactate [mitochondrion] + pyruvate [cytoplasm]. D-lactate/pyruvate antiport, no gene assigned. PMID 14871487.
- H+ [extracellular] + pyruvate [extracellular] ⇌ H+ [cytoplasm] + pyruvate [cytoplasm]. pyruvate transport, encoded by YKL217W [Seq_2449] or YKL217W [Seq_325].
- H+ [cytoplasm] + pyruvate [cytoplasm] → H+ [mitochondrion] + pyruvate [mitochondrion]. pyruvate transport, encoded by YGL080W [Seq_3401] and YGR243W [Seq_5187]. PMID 22628558.
- 4-hydroxy-4-methyl-2-oxoglutarate ⇌ 2 pyruvate in the cytoplasm. 4-hydroxy-4-methyl-2-oxoglutarate pyruvate-lyase (pyruvate-forming) (EC 4.1.3.17, 4.1.1.3), encoded by YER010C [Seq_617]. NOTES: added after new annotation (PR #142)
- 2-oxoglutarate + L-alanine ⇌ L-glutamate + pyruvate in the cytoplasm. L-Alanine:2-oxoglutarate aminotransferase (EC 2.6.1.2), encoded by YLR089C [Seq_3825]. NOTES: added after new annotation (PR #142)
- 4-methylthio-2-oxobutanoate + L-glutamate → 2-oxoglutarate + L-methionine in the cytoplasm. 2-keto-4-methylthiobutyrate transamination, encoded by YHR208W [Seq_584] or YGL202W [Seq_4947] or YHR137W [Seq_3641]. PMID 14506228.
- 2-oxoglutarate + oxygen + taurine → aminoacetaldehyde + CO2 + H+ + succinate + sulphite in the cytoplasm. taurine dioxygenase (EC 1.14.11.-), encoded by YLL057C [Seq_1395]. PMID 10482536.
- FADH2 + fumarate ⇌ FAD + succinate in the cytoplasm. soluble fumarate reductase (EC 1.3.1.6), encoded by YJR051W [Seq_165] or YJR051W [Seq_5277]. PMID 22672422.
- FMNH2 + fumarate ⇌ FMN + succinate in the cytoplasm. fumarate reductase (FMN) (EC 1.3.1.6), encoded by YJR051W [Seq_165] or YJR051W [Seq_5277]. PMID 22672422, 12393208.
- FMN + H2O ⇌ phosphate + riboflavin in the cytoplasm. riboflavin-5-phosphate phosphohydrolase (EC 3.1.3.2), encoded by YDL024C [Seq_260]. NOTES: added after new annotation (PR #142)
- riboflavin [cytoplasm] → riboflavin [mitochondrion]. riboflavin transport, no gene assigned.
- phosphate [mitochondrion] + succinate [cytoplasm] → phosphate [cytoplasm] + succinate [mitochondrion]. succinate transport, encoded by YLR348C [Seq_4879].
- FADH2 + fumarate ⇌ FAD + succinate in the mitochondrion. fumarate reductase (EC 1.3.1.6), encoded by YJR051W [Seq_165] or YJR051W [Seq_5277]. PMID 22672422, 8946166, 9587404.
- fumarate [mitochondrion] + succinate [cytoplasm] → fumarate [cytoplasm] + succinate [mitochondrion]. succinate-fumarate transport, encoded by YJR095W [Seq_4706]. PMID 9395087.
- fumarate [extracellular] ⇌ fumarate [cytoplasm]. formate transport, no gene assigned.
- succinate [extracellular] ⇌ succinate [cytoplasm]. succinate transport, no gene assigned.
- H2O + O-succinyl-L-homoserine ⇌ 2-oxobutanoate + ammonium + H+ + succinate in the cytoplasm. O-Succinyl-L-homoserine succinate-lyase (deaminating; 2-oxobutanoate-forming) (EC 2.5.1.48), encoded by YML082W [Seq_2985]. NOTES: added after new annotation (PR #142)
- 2-oxobutanoate [cytoplasm] ⇌ 2-oxobutanoate [mitochondrion]. 2-oxobutanoate transporter, no gene assigned.
- 2-oxobutanoate + L-glutamate ⇌ 2-oxoglutarate + 2-aminobutanoate in the cytoplasm. 2-aminobutanoate:2-oxoglutarate aminotransferase (EC 2.6.1.42), encoded by YHR208W [Seq_584]. NOTES: added after Gapfilling;
- 2-oxoadipic acid [mitochondrion] + 2-oxoglutarate [cytoplasm] ⇌ 2-oxoadipic acid [cytoplasm] + 2-oxoglutarate [mitochondrion]. 2-oxoadipate and 2-oxoglutarate transport, encoded by YPL134C [Seq_4856]. PMID 16844075, 11013234.
- 2-oxoglutarate [cytoplasm] + citrate [mitochondrion] ⇌ 2-oxoglutarate [mitochondrion] + citrate [cytoplasm]. AKG transporter, mitochonrial, encoded by YMR241W [Seq_2022]. PMID 20371607.
- (S)-malate [cytoplasm] + 2-oxoglutarate [mitochondrion] → (S)-malate [mitochondrion] + 2-oxoglutarate [cytoplasm]. oxoglutarate/malate exchange, encoded by YPL134C [Seq_4856]. PMID 16844075.
- (S)-malate [mitochondrion] + citrate [cytoplasm] ⇌ (S)-malate [cytoplasm] + citrate [mitochondrion]. citrate transport, encoded by YBR291C [Seq_3508].
- (S)-malate [cytoplasm] + phosphate [mitochondrion] → (S)-malate [mitochondrion] + phosphate [cytoplasm]. malate transport, encoded by YLR348C [Seq_4879].
- (S)-malate [extracellular] + 2-oxoglutarate [cytoplasm] ⇌ (S)-malate [cytoplasm] + 2-oxoglutarate [extracellular]. alpha-ketoglutarate/malate transporter, no gene assigned.
- (S)-malate [cytoplasm] + citrate [peroxisome] ⇌ (S)-malate [peroxisome] + citrate [cytoplasm]. citrate/malate antiport, no gene assigned.
- (S)-malate [peroxisome] + oxaloacetate [cytoplasm] ⇌ (S)-malate [cytoplasm] + oxaloacetate [peroxisome]. malate/oxaloacetate shuttle, no gene assigned.
- (S)-malate [extracellular] ⇌ (S)-malate [cytoplasm]. L-malate transport, no gene assigned.
- citrate [cytoplasm] + phosphoenolpyruvate [mitochondrion] ⇌ citrate [mitochondrion] + phosphoenolpyruvate [cytoplasm]. citrate transport, encoded by YBR291C [Seq_3508].
- citrate [cytoplasm] + isocitrate [mitochondrion] ⇌ citrate [mitochondrion] + isocitrate [cytoplasm]. citrate transport, encoded by YBR291C [Seq_3508].
- citrate ⇌ isocitrate in the mitochondrion. citrate hydroxymutase (EC 4.2.1.-), encoded by YJL200C [Seq_194] or YJL200C [Seq_5163]. NOTES: added after new annotation (PR #142)
- citrate [cytoplasm] + isocitrate [peroxisome] ⇌ citrate [peroxisome] + isocitrate [cytoplasm]. citrate/isocitrate antiport, no gene assigned.
- H+ [extracellular] + phosphoenolpyruvate [extracellular] ⇌ H+ [cytoplasm] + phosphoenolpyruvate [cytoplasm]. Phosphoenolpyruvate transport in via proton symport, no gene assigned. NOTES: added after the Biolog update (PR #149); seed:rxn05630;phosphoenolpyruvate_P Source
- citrate [extracellular] ⇌ citrate [cytoplasm]. citrate transport, no gene assigned.
- 2-oxoglutarate [extracellular] ⇌ 2-oxoglutarate [cytoplasm]. 2-oxoglutarate transport, no gene assigned.
- 2-oxoglutarate [cytoplasm] ⇌ 2-oxoglutarate [nucleus]. 2-oxoglutarate transport, no gene assigned.
- 2-oxoglutarate [cytoplasm] ⇌ 2-oxoglutarate [peroxisome]. AKG transporter, peroxisome, no gene assigned.
- H2O + N-(4-oxoglutarate)-L-cysteinylglycine ⇌ 2-oxoglutarate + L-cysteinylglycine in the cytoplasm. Deaminated glutathione amidase (dGSH amidase) (EC 3.5.1.-) (Nitrilase homolog 1), encoded by YJL126W [Seq_4414]. NOTES: added after new annotation (PR #142)
- H2O + 2-Oxoglutaramate ⇌ 2-oxoglutarate + ammonium in the cytoplasm. Monoamide of a dicarboxylic acid amidohydrolase (EC 3.5.1.3), encoded by xyl1 [XYL1] or YHR104W [Seq_3482] or xyl1_2 [XYL1_2]. NOTES: added after new annotation (PR #142)
- NAD + 2-hydroxyglutarate ⇌ 2-oxoglutarate + H+ + NADH in the cytoplasm. phosphoglycerate dehydrogenase (EC 1.1.1.95), no gene assigned. NOTES: metabolites observed in metabolomics data (PR #156)
- 2-oxoglutarate + beta-alanine ⇌ L-glutamate + 3-oxopropanoate in the cytoplasm. beta-alanine:2-oxoglutarate aminotransferase (EC 2.6.1.19, 2.6.1.55), encoded by YGR019W [Seq_3452] or YGR019W [Seq_3632]. NOTES: added after Gapfilling;
- L-aspartate [mitochondrion] + L-glutamate [cytoplasm] → L-aspartate [cytoplasm] + L-glutamate [mitochondrion]. aspartate-glutamate transporter, encoded by YPR021C [Seq_4666]. PMID 14622413.
- H+ [extracellular] + L-aspartate [extracellular] ⇌ H+ [cytoplasm] + L-aspartate [cytoplasm]. L-aspartate transport, encoded by YDR508C [Seq_1249] or YPL265W [Seq_1368] or YFL055W [Seq_1561] or YDR508C [Seq_1764] or YDR508C [Seq_21] or YFL055W [Seq_2339] or YPL265W [Seq_3448] or YDR508C [Seq_3911] or YDR508C [Seq_4278] or YDR508C [Seq_4658] or CIC11T00000001530.
- L-aspartate [cytoplasm] + L-glutamate [peroxisome] ⇌ L-aspartate [peroxisome] + L-glutamate [cytoplasm]. aspartate-glutamate transporter, no gene assigned.
- L-glutamate [cytoplasm] → L-glutamate [mitochondrion]. L-glutamate transport, encoded by YPR021C [Seq_4666]. PMID 14622413.
- H+ [extracellular] + L-glutamate [extracellular] ⇌ H+ [cytoplasm] + L-glutamate [cytoplasm]. L-glutamate transport, encoded by YDR508C [Seq_1249] or YPL265W [Seq_1368] or YFL055W [Seq_1561] or YDR508C [Seq_1764] or YDR508C [Seq_21] or YFL055W [Seq_2339] or YPL265W [Seq_3448] or YDR508C [Seq_3911] or YDR508C [Seq_4278] or YDR508C [Seq_4658] or CIC11T00000001530.
- L-glutamate [cytoplasm] ⇌ L-glutamate [nucleus]. L-glutamate transport, no gene assigned.
- glyceraldehyde 3-phosphate + L-glutamine + aldehydo-D-ribose 5-phosphate ⇌ H+ + 3 H2O + L-glutamate + phosphate + pyridoxal 5'-phosphate in the cytoplasm. D-ribose 5-phosphate,D-glyceraldehyde 3-phosphate pyridoxal 5-phosphate-lyase (glutamine-hydrolyzing) (EC 4.3.3.6, 3.5.1.2), encoded by YMR095C [Seq_3689]. NOTES: added after new annotation (PR #142)
- D-ribulose 5-phosphate + glyceraldehyde 3-phosphate + L-glutamine ⇌ H+ + 3 H2O + L-glutamate + phosphate + pyridoxal 5'-phosphate in the cytoplasm. D-ribulose 5-phosphate,D-glyceraldehyde 3-phosphate pyridoxal 5-phosphate-lyase (EC 4.3.3.6, 3.5.1.2), encoded by YNL333W [Seq_1679]. NOTES: added after new annotation (PR #142)
- 2-oxoglutarate + N(6)-acetyl-L-lysine ⇌ L-glutamate + 6-acetamido-2-oxohexanoate in the cytoplasm. N6-acetyl-L-lysine:2-oxoglutarate aminotransferase (EC 2.6.1.65), no gene assigned. NOTES: added after Gapfilling; ECNumbers:2.6.1;2.6.1.65
- L-glutamate + 5-oxopentanoate ⇌ 2-oxoglutarate + 5-aminopentanoate in the cytoplasm. 5-Aminopentanoate:2-oxoglutarate aminotransferase (EC 2.6.1.48), no gene assigned. NOTES: added after Gapfilling;
- 2-oxoglutarate + oxygen + N(6),N(6),N(6)-trimethyl-L-lysine → CO2 + succinate + 3-hydroxy-N(6),N(6),N(6)-trimethyl-L-lysine in the cytoplasm. "N6,N6,N6-Trimethyl-L-lysine,2-oxoglutarate:oxygen oxidoreductase (3-hydroxylating)" (EC 1.14.11.8), encoded by Ashbya_aceri@Seq_3604 [Seq_4831].
- hydrogen sulfide + O-succinyl-L-homoserine ⇌ L-homocysteine + succinate in the cytoplasm. O4-succinyl-L-homoserine:hydrogen sulfide S-(3-amino-3-carboxypropyl)transferase; O-succinyl-L-homoserine succinate-lyase (adding hydrogen sulfide) (EC 2.5.1.-, 2.5.1.48), encoded by YML082W [Seq_2985]. NOTES: added after the Biolog update (PR #149); rhea:27826;L-methionine_N Source
- acetoacetate + succinyl-CoA ⇌ acetoacetyl-CoA + succinate in the cytoplasm. succinyl-CoA:acetoacetate CoA-transferase (EC 2.8.3.5), encoded by Seq_1686.
- FAD + H+ + 2-hydroxyglutarate ⇌ 2-oxoglutarate + FADH2 in the cytoplasm. 2-Hydroxyglutarate:(acceptor) 2-oxidoreductase (EC 1.1.99.2), encoded by Seq_5071.
- 2-oxoglutarate + oxygen + glutarate → CO2 + succinate + 2-hydroxyglutarate in the cytoplasm. "glutarate, 2-oxoglutarate:oxygen oxidoreductase ((S)-2-hydroxyglutarate-forming)" (EC 1.14.11.64), encoded by Seq_1385. NOTES: added after Gapfilling;
- 2-hydroxyglutarate ⇌ glyoxylate + 3 H+ + propionyl-CoA in the cytoplasm. seed:rxn00681, no gene assigned. NOTES: metabolites observed in metabolomics data (PR #156)
- glyoxylate [cytoplasm] ⇌ glyoxylate [extracellular]. glyoxylate transport, encoded by YNL065W [Seq_1891] or YNL065W [Seq_3768].
- glyoxylate [cytoplasm] ⇌ glyoxylate [peroxisome]. glyoxylate transport, no gene assigned.
- NAD + glycolate ⇌ glyoxylate + H+ + NADH in the cytoplasm. Glycolate:NAD+ oxidoreductase (EC 1.1.1.26), encoded by YNL274C [Seq_3980] or YNL274C [Seq_5091] or YNL274C [Seq_718]. NOTES: added after new annotation (PR #142)
- 3-oxalomalate(3-) ⇌ glyoxylate + oxaloacetate in the cytoplasm. 3-oxalomalate glyoxylate-lyase (oxaloacetate-forming) (EC 4.1.3.13), no gene assigned. NOTES: added after the Biolog update (PR #149); rhea:22032;3-oxalomalate(3-)_C Source
- glyoxylate + H2O + propionyl-CoA → CoA + H+ + (2R,3S)-3-methylmalate in the cytoplasm. malate/beta-methylmalate synthase (EC 2.3.3.-), no gene assigned. NOTES: metabolites observed in metabolomics data (PR #156)
- 4-hydroxy-2-oxoglutarate ⇌ glyoxylate + pyruvate in the cytoplasm. 4-hydroxy-2-oxoglutarate glyoxylate-lyase (pyruvate-forming) (EC 4.1.3.16, 4.1.3.42), encoded by Seq_369 or Seq_2919.
- D-Serine ⇌ ammonium + pyruvate in the cytoplasm. D-serine ammonia-lyase (EC 4.3.1.18), encoded by YGL196W [Seq_1331]. NOTES: added after new annotation (PR #142)
- H+ + 2 pyruvate → CO2 + (2S)-2-acetolactate in the cytoplasm. pyruvate:pyruvate acetaldehydetransferase (decarboxylating); (S)-2-acetolactate pyruvate-lyase (carboxylating) (EC 2.2.1.6), encoded by YMR108W [Seq_5498] or YCL009C [Seq_4944]. NOTES: added after Gapfilling;
- NADP(+) + (R)-2,3-dihydroxy-3-methylbutanoate ⇌ H+ + NADPH + (2S)-2-acetolactate in the cytoplasm. (R)-2,3-dihydroxy-3-methylbutanoate:NADP+ oxidoreductase (isomerizing) (EC 1.1.1.383, 1.1.1.86), encoded by YLR355C [Seq_2070]. NOTES: added after Gapfilling;
- 2-dehydro-3-deoxy-L-rhamnonate ⇌ (S)-lactaldehyde + pyruvate in the cytoplasm. 2-dehydro-3-deoxy-L-rhamnonate (S)-lactaldehyde lyase (pyruvate-forming) (EC 4.1.2.53), encoded by Seq_369.
- (S)-lactaldehyde + H2O + NAD → (S)-lactate + 2 H+ + NADH in the cytoplasm. lactaldehyde dehydrogenase, encoded by YGL039W [Seq_3982] or YGL039W [Seq_5269]. PMID 3908097.
- (S)-lactate [cytoplasm] ⇌ (S)-lactate [mitochondrion]. L-lactate transport, encoded by YKL217W [Seq_2449] or YKL217W [Seq_325]. PMID 17761666.
- gamma-aminobutyrate + pyruvate ⇌ L-alanine + succinic semialdehyde in the cytoplasm. 4-aminobutanoate:pyruvate aminotransferase (EC 2.6.1.96), encoded by Seq_4029 or Seq_5218.
- H+ [extracellular] + L-alanine [extracellular] ⇌ H+ [cytoplasm] + L-alanine [cytoplasm]. L-alanine transport, encoded by YDR508C [Seq_1249] or YPL265W [Seq_1368] or YDR508C [Seq_1764] or YDR508C [Seq_21] or YPL265W [Seq_3448] or YDR508C [Seq_3911] or YDR508C [Seq_4278] or YOR348C [Seq_4372] or YDR508C [Seq_4658] or YOR348C [Seq_5337] or CIC11T00000001530. PMID 7495881, 9489675.
- H+ [cytoplasm] + L-alanine [cytoplasm] ⇌ H+ [vacuole] + L-alanine [vacuole]. L-alanine transport in via proton symport, no gene assigned. NOTES: added after the Biolog update (PR #149); rhea:29443;L-alanine_N Source
- H2O + Met-Ala ⇌ L-methionine + L-alanine in the vacuole. Methionine aminopeptidase 2 (MAP 2) (MetAP 2) (EC 3.4.11.18) (Peptidase M), encoded by YBL091C [Seq_1936] or YLR244C [Seq_4393]. NOTES: added after new annotation (PR #142)
- L-methionine [cytoplasm] ⇌ L-methionine [vacuole]. L-methionine transport, vacuoluar, no gene assigned. NOTES: added after the Biolog update (PR #149); L-methionine_N Source
- H2O + Ala-Gly ⇌ L-alanine + L-glycine in the vacuole. Vacuolar aminopeptidase 1 (EC 3.4.11.22) (Aminopeptidase yscI) (Leucine aminopeptidase IV) (LAPIV) (Lysosomal aminopeptidase III) (Polypeptidase) (Vacuolar aminopeptidase I), encoded by YKL103C [Seq_2612]. NOTES: added after new annotation (PR #142)
- H2O + Ala-Leu ⇌ L-leucine + L-alanine in the vacuole. Vacuolar aminopeptidase 1 (EC 3.4.11.22) (Aminopeptidase yscI) (Leucine aminopeptidase IV) (LAPIV) (Lysosomal aminopeptidase III) (Polypeptidase) (Vacuolar aminopeptidase I), encoded by YKL103C [Seq_2612]. NOTES: added after new annotation (PR #142)
- H+ [cytoplasm] + L-glycine [cytoplasm] ⇌ H+ [vacuole] + L-glycine [vacuole]. Glycine transport (vacuole), no gene assigned. NOTES: added after the Biolog update (PR #149); rhea:28899;L-glycine_N Source
- H+ [cytoplasm] + oxaloacetate [cytoplasm] → H+ [mitochondrion] + oxaloacetate [mitochondrion]. oxaloacetate transport, encoded by YKL120W [Seq_4315].
- oxaloacetate [cytoplasm] ⇌ oxaloacetate [extracellular]. oxaloacetate transport, no gene assigned.
- H+ + oxaloacetate → CO2 + pyruvate in the cytoplasm. oxaloacetate carboxy-lyase (pyruvate-forming) (EC 4.1.3.17, 4.1.1.3), encoded by YER010C [Seq_617]. NOTES: added after new annotation (PR #142)
- ATP [cytoplasm] + H2O [cytoplasm] + propionyl-CoA [cytoplasm] → ADP [mitochondrion] + H+ [mitochondrion] + phosphate [mitochondrion] + propionyl-CoA [mitochondrion]. propionyl-CoA transport, no gene assigned. NOTES: added after Gapfilling (PR #185); MNXR106312
- CoA + NAD + 2-methyl-3-oxopropanoate ⇌ CO2 + NADH + propionyl-CoA in the cytoplasm. 2-Methyl-3-oxopropanoate:D+ oxidoreductase (CoA-propanoylating) (EC 1.2.1.27), encoded by Seq_2060.
- CoA + NAD + (S)-Methylmalonate semialdehyde ⇌ CO2 + NADH + propionyl-CoA in the cytoplasm. (S)-Methylmalonate semialdehyde:D+ oxidoreductase (CoA-propanoylating) (EC 1.2.1.27), encoded by Seq_2060.
- H2O + NAD + 6-acetamido-2-oxohexanoate → CO2 + H+ + NADH + 5-acetamidopentanoate in the cytoplasm. r_5215 (EC 1.2.4.-), no gene assigned. NOTES: added after Gapfilling; ECNumbers:1.1.1;1.2.4.-
- H2O + 5-acetamidopentanoate → acetate + 5-aminopentanoate in the cytoplasm. 5-Acetamidopentanoate amidohydrolase (EC 3.5.1.63), no gene assigned. NOTES: added after Gapfilling; ECNumbers:3.5.1;3.5.1.63
- acetate [cytoplasm] ⇌ acetate [extracellular]. acetate transport, encoded by YCR010C [Seq_2389] or YCR010C [Seq_3913]. PMID 14968426.
- acetate [cytoplasm] ⇌ acetate [nucleus]. acetate transport, no gene assigned.
- H2O + N(alpha)-acetyl-L-methionine ⇌ acetate + L-methionine in the cytoplasm. N-Acyl-Aliphatic-L-Amino Acid Amidohydrolase (EC 3.5.1.14), no gene assigned. NOTES: added after the Biolog update (PR #149); bigg:RE2640C;N(alpha)-acetyl-L-methionine_S Source
- acetate + H+ + Hydroquinone → H2O + 4-hydroxyphenyl acetate in the cytoplasm. Carboxylic ester hydrolases (EC 3.1.1.-, 3.1.1.2), no gene assigned. NOTES: metabolites observed in metabolomics data (PR #156)
- acetate [cytoplasm] ⇌ acetate [endoplasmic reticulum]. acetate transport, no gene assigned. NOTES: added after Gapfilling (PR #185); MNXR95431
- H2O + N(2)-acetyl-L-ornithine ⇌ acetate + ornithine in the cytoplasm. N2-Acetyl-L-ornithine amidohydrolase (EC 3.5.1.14, 3.5.1.16), encoded by Seq_1956.
- H+ [extracellular] + ornithine [extracellular] ⇌ H+ [cytoplasm] + ornithine [cytoplasm]. orntithine transport, encoded by YDR508C [Seq_1249] or YDR508C [Seq_1764] or YDR508C [Seq_21] or YNL268W [Seq_2822] or YDR508C [Seq_3911] or YDR508C [Seq_4278] or YDR508C [Seq_4658] or CIC11T00000001530.
- H+ [extracellular] + L-methionine [extracellular] ⇌ H+ [cytoplasm] + L-methionine [cytoplasm]. L-methionine transport, encoded by YDR508C [Seq_1249] or YDR508C [Seq_1764] or YDR508C [Seq_21] or YGR055W [Seq_2112] or YDR508C [Seq_3911] or YDR508C [Seq_4278] or YDR508C [Seq_4658] or CIC11T00000001530.
- H2O + L-methionine + TRX1 disulphide ⇌ TRX1 + L-Methionine S-oxide in the cytoplasm. L-methionine:oxidized-thioredoxin S-oxidoreductase (EC 1.8.4.14), encoded by YKL069W [Seq_1139]. NOTES: added after new annotation (PR #142)
- hydrogen peroxide + TRX1 → 2 H2O + TRX1 disulphide in the cytoplasm. hydrogen peroxide reductase (thioredoxin) (EC 1.11.1.15), encoded by YML028W [Seq_528] and YGR209C [Seq_5138]. PMID 15210711.
- TRX1 disulphide [cytoplasm] ⇌ TRX1 disulphide [peroxisome]. oxidized thioredoxin transport, no gene assigned.
- TRX1 disulphide [cytoplasm] ⇌ TRX1 disulphide [nucleus]. TRX1 disulphide transport, no gene assigned. NOTES: added after Gapfilling (PR #185); MNXR104921
- ATP + TRX1 → dATP + H2O + TRX1 disulphide in the cytoplasm. ribonucleoside-triphosphate reductase (ATP), encoded by YGR209C [Seq_5138].
- dATP + H+ + H2O → ammonium + dITP in the cytoplasm. dATP deamination, no gene assigned.
- dATP + H2O → dAMP + diphosphate + H+ in the cytoplasm. Inosine triphosphate pyrophosphatase (ITPase) (Inosine triphosphatase) (EC 3.6.1.9) (Hydroxylaminopurine sensitivity protein 1) (Non-canonical purine NTP pyrophosphatase) (Non-standard purine NTP pyrophosphatase) (Nucleoside-triphosphate diphosphatase) (Nucleoside-triphosphate pyrophosphatase) (NTPase), encoded by YJR069C [Seq_3389]. NOTES: added after new annotation (PR #142)
- dAMP + H2O → 2'-deoxyadenosine + phosphate in the cytoplasm. 5'-nucleotidase (dAMP), encoded by Seq_1067 or Seq_573.
- ATP + dAMP ⇌ ADP + dADP in the cytoplasm. deoxyadenylate kinase, encoded by YDL166C [Seq_4986].
- dADP [cytoplasm] ⇌ dADP [nucleus]. dADP transport, no gene assigned.
- dADP + H+ + H2O → ammonium + dIDP in the cytoplasm. dADP deamination, no gene assigned.
- 0.00388965 dAMP + 0.0025931 dCMP + 0.0025931 dGMP + 0.00388965 dTMP → DNA in the cytoplasm. DNA pseudoreaction, no gene assigned.
- dATP + H2O → dADP + H+ + phosphate in the cytoplasm. Endopolyphosphatase (EC 3.6.1.10) (Deoxyadenosine triphosphate phosphohydrolase) (dATP phosphohydrolase) (EC 3.6.1.-) (Exopolyphosphatase) (EC 3.6.1.11) (Phosphate metabolism protein 5), encoded by YDR452W [Seq_4380]. NOTES: added after new annotation (PR #142)
- CTP + TRX1 → dCTP + H2O + TRX1 disulphide in the cytoplasm. ribonucleoside-triphosphate reductase (CTP), encoded by YGR209C [Seq_5138].
- GTP + TRX1 → dGTP + H2O + TRX1 disulphide in the cytoplasm. ribonucleoside-triphosphate reductase (GTP), encoded by YGR209C [Seq_5138].
- dGTP + H2O → dGDP + H+ + phosphate in the cytoplasm. nucleoside-triphosphatase (dGTP), no gene assigned.
- dGDP [cytoplasm] ⇌ dGDP [nucleus]. dGDP transport, no gene assigned.
- dGDP + H2O → dGMP + H+ + phosphate in the cytoplasm. nucleoside-diphosphatase (dGDP), no gene assigned.
- dGMP + H2O → 2'-deoxyguanosine + phosphate in the cytoplasm. 5'-nucleotidase (dGMP), encoded by Seq_1067 or Seq_573.
- dGTP + H2O → dGMP + diphosphate + H+ in the cytoplasm. 2'-Deoxyguanosine 5'-triphosphate diphosphohydrolase (EC 3.6.1.9), encoded by YJR069C [Seq_3389]. NOTES: added after new annotation (PR #142)
- UTP + TRX1 → dUTP + H2O + TRX1 disulphide in the cytoplasm. ribonucleoside-triphosphate reductase (UTP), encoded by YGR209C [Seq_5138].
- TRX1 [cytoplasm] ⇌ TRX1 [peroxisome]. reduced thioredoxin transport, no gene assigned.
- L-Methionine S-oxide [extracellular] ⇌ L-Methionine S-oxide [cytoplasm]. L-methionine S-oxide transport via diffusion (extracellular), no gene assigned. NOTES: added after the Biolog update (PR #149); seed:rxn08915;L-Methionine S-oxide_S Source
- CoA + NAD + 3-oxopropanoate → acetyl-CoA + CO2 + NADH in the cytoplasm. 3-Oxopropanoate:NAD+ oxidoreductase (decarboxylating, CoA-acetylating) (EC 1.2.1.-, 1.2.1.18, 1.2.1.27), encoded by Seq_2060. NOTES: metabolites observed in metabolomics data (PR #156)
- acetyl-CoA + L-serine → CoA + O-acetyl-L-serine in the cytoplasm. serine O-acetyltransferase, encoded by (YDL040C [Seq_4792] and YGR147C [Seq_1536] and YHR013C [Seq_642]) or (YDL040C [Seq_4792] and YGR147C [Seq_1536]). PMID 8335636.
- O-acetyl-L-serine [cytoplasm] ⇌ O-acetyl-L-serine [mitochondrion]. O-acetyl-L-serine transport, no gene assigned. NOTES: added after Gapfilling (PR #185); MNXR95416
- O-acetyl-L-serine + hydrogen sulfide ⇌ acetate + L-cysteine in the mitochondrion. O3-acetyl-L-serine:hydrogen-sulfide 2-amino-2-carboxyethyltransferase; O3-acetyl-L-serine acetate-lyase (adding hydrogen sulfide) (EC 2.5.1.47), encoded by YGR012W [Seq_3177]. NOTES: added after new annotation (PR #142)
- (sulfur carrier)-H + L-cysteine ⇌ L-alanine + (sulfur carrier)-SH in the mitochondrion. L-cysteine:sulfur-acceptor sulfurtransferase (EC 2.8.1.7), encoded by YCL017C [Seq_3999]. NOTES: added after new annotation (PR #142)
- L-alanine [mitochondrion] → L-alanine [cytoplasm]. L-alanine transport, no gene assigned.
- acetyl-CoA [cytoplasm] ⇌ acetyl-CoA [nucleus]. acetyl-CoA transport, no gene assigned.
- acetyl-CoA + spermine → CoA + H+ + N(1)-acetylspermine in the cytoplasm. diamine transaminase, encoded by YDR071C [Seq_3912].
- acetyl-CoA + spermidine → CoA + H+ + N(1)-acetylspermidine in the cytoplasm. spermidine acetyltransferase, no gene assigned.
- acetyl-CoA + [protein]-L-lysine ⇌ CoA + H+ + [protein]-N(6)-acetyl-L-lysine in the cytoplasm. D-amino-acid N-acetyltransferase HPA3 (DNT) (EC 2.3.1.36) (EC 2.3.1.48) (Histone and other protein acetyltransferase 3), encoded by YEL066W [Seq_3076]. NOTES: added after new annotation (PR #142)
- CoA + H+ + N-acetyl-L-cysteine ⇌ acetyl-CoA + L-cysteine in the cytoplasm. Amino-Acid N-Acetyltransferase, no gene assigned. NOTES: added after the Biolog update (PR #149); bigg:RE2223M;N-acetyl-L-cysteine_S Source
- acetyl-CoA + 21 H+ + 7 malonyl-CoA + 14 NADPH → 7 CO2 + 7 CoA + 7 H2O + 14 NADP(+) + palmitoyl-CoA in the cytoplasm. fatty-acyl-CoA synthase (n-C16:0CoA) (EC 2.3.1.86), no gene assigned. NOTES: added after Gapfilling;
- NADP(+) [cytoplasm] ⇌ NADP(+) [endoplasmic reticulum]. NADP(+) transport, no gene assigned.
- NADP(+) [cytoplasm] ⇌ NADP(+) [endoplasmic reticulum membrane]. NADP(+) transport, cytoplasm-ER membrane, no gene assigned.
- NADP(+) [cytoplasm] ⇌ NADP(+) [lipid particle]. NADP(+) transport, cytoplasm-lipid particle, no gene assigned.
- H+ + NADPH + 2 quinone ⇌ NADP(+) + 2 1,4-benzosemiquinone in the cytoplasm. NADPH2:quinone oxidoreductase (EC 1.6.5.5), encoded by YBR046C [Seq_1808]. NOTES: added after new annotation (PR #142)
- NADP(+) + (S)-benzoin ⇌ H+ + NADPH + benzil in the cytoplasm. Benzil reductase ((S)-benzoin forming) IRC24 (EC 1.1.1.320) (Increased recombination centers protein 24), encoded by YIR036C [Seq_3675]. NOTES: added after new annotation (PR #142)
- NADPH [cytoplasm] + 2 iron(3+) [extracellular] ⇌ H+ [cytoplasm] + 2 iron(2+) [cytoplasm] + NADP(+) [cytoplasm]. Fe(II):NADP+ oxidoreductase (EC 1.16.1.7), encoded by YOL152W [Seq_1292] or YLR047C [Seq_1445] or YNR060W [Seq_2575] or YNR060W [Seq_3014] or YNR060W [Seq_3415] or YNR060W [Seq_405] or YOL152W [Seq_4473] or YLR214W [Seq_467] or YNR060W [Seq_4781] or YNR060W [Seq_4832] or YNR060W [Seq_5327]. NOTES: added after new annotation (PR #142)
- iron(2+) [cytoplasm] → iron(2+) [mitochondrion]. iron (II) transport, encoded by YJL133W [Seq_5300]. PMID 9660806.
- 4 H+ + 4 iron(2+) + oxygen ⇌ 2 H2O + 4 iron(3+) in the mitochondrion. Fe(II):oxygen oxidoreductase; Fe2+:oxygen oxidoreductase (EC 1.16.3.1), encoded by YDL120W [Seq_4429]. NOTES: added after new annotation (PR #142)
- NADPH [cytoplasm] + 2 iron(3+) [vacuole] ⇌ H+ [cytoplasm] + 2 iron(2+) [cytoplasm] + NADP(+) [cytoplasm]. Fe(II):NADP+ oxidoreductase (EC 1.16.1.7), encoded by YLL051C [Seq_3248]. NOTES: added after new annotation (PR #142)
- 3.04e-05 iron(2+) + 0.00363 potassium + 0.00397 sodium + 0.02 sulphate + 0.00129 chloride + 0.00273 Mn(2+) + 0.000748 Zn(2+) + 0.000217 Ca(2+) + 0.00124254 Mg(2+) + 0.000659 Cu2(+) → ion in the cytoplasm. ion pseudoreaction, no gene assigned. NOTES:added for BiomassUpdate (PR #174)
- 4-aminobutanal + H2O + NADP(+) → gamma-aminobutyrate + 2 H+ + NADPH in the cytoplasm. 4-Aminobutyraldehyde:NAD+ oxidoreductase (EC 1.2.1.3), encoded by YMR110C [Seq_5250]. NOTES: added after new annotation (PR #142)
- gamma-aminobutyrate [cytoplasm] ⇌ gamma-aminobutyrate [mitochondrion]. 4-aminobutyrate transport, no gene assigned.
- NADP(+) + pyridoxine ⇌ H+ + NADPH + pyridoxal in the cytoplasm. Pyridoxine:NADP+ 4-oxidoreductase (EC 1.1.1.65), encoded by YPR127W [Seq_5045]. NOTES: added after new annotation (PR #142)
- CoA + NADP(+) + 3-oxopropanoate → acetyl-CoA + CO2 + NADPH in the cytoplasm. 3-Oxopropanoate:NADP+ oxidoreductase (decarboxylating, CoA-acetylating) (EC 1.2.1.-, 1.2.1.18), encoded by Seq_2060. NOTES: metabolites observed in metabolomics data (PR #156)
- acetyl-CoA + L-lysine → CoA + H+ + N(6)-acetyl-L-lysine in the cytoplasm. acetyl-CoA:L-lysine N6-acetyltransferase (EC 2.3.1.-), no gene assigned. NOTES: added after Gapfilling; ECNumbers:2.3.1;2.3.1.-
- NADP(+) + (R)-2,3-dihydroxy-3-methylbutanoate ⇌ H+ + NADPH + 3-hydroxy-3-methyl-2-oxobutanoate in the cytoplasm. (R)-2,3-Dihydroxy-3-methylbutanoate:NADP+ oxidoreductase (isomerizing) (EC 1.1.1.86), encoded by YLR355C [Seq_2070]. NOTES: added after Gapfilling;
- NADP(+) + all-trans-retinol ⇌ H+ + NADPH + all-trans-retinal in the cytoplasm. retinol: DP+ oxidoreductase (EC 1.1.1.-, 1.1.1.300), encoded by Seq_292 or Seq_3864.
- D-xylose + NADP(+) ⇌ H+ + NADPH + D-xylono-1,5-lactone in the cytoplasm. D-xylose:DP+ 1-oxidoreductase (EC 1.1.1.179), encoded by Seq_2026 or Seq_3104.
- H+ + NADPH + sinapoyl-CoA ⇌ CoA + NADP(+) + (E)-sinapoyl aldehyde in the cytoplasm. sinapoyl aldehyde:DP+ oxidoreductase (CoA-sinapoylating) (EC 1.2.1.44), encoded by Seq_1298 or Seq_5458 or CIC11T00000001437.
- NADP(+) + xylitol ⇌ D-xylulose + H+ + NADPH in the cytoplasm. Xylitol:DP+ 4-oxidoreductase (L-xylulose-forming) (EC 1.1.1.10), encoded by Seq_2572.
- L-arabinitol + NAD ⇌ D-xylulose + H+ + NADH in the cytoplasm. L-arabinitol:D+ 4-oxidoreductase (L-xylulose-forming) (EC 1.1.1.12), encoded by Seq_2552.
- H2O + NADP(+) + juvenile hormone III carboxylate → H+ + NADPH + oxygen + Farnesoic acid in the cytoplasm. "(2E,6E)-farnesoate,[reduced DPH---hemoprotein reductase]:oxygen oxidoreductase" (EC 1.14.13.203), no gene assigned.
- H2O + NAD + 2-trans,6-trans-Farnesal ⇌ H+ + NADH + Farnesoic acid in the cytoplasm. farnesal:NAD+ oxidoreductase (EC 1.2.1.3), encoded by YMR110C [Seq_5250]. NOTES: added after new annotation (PR #142)
- NADP(+) + 1,2-dihydronaphthalene-1,2-diol → H+ + NADPH + naphthalene-1,2-diol in the cytoplasm. "1,2-Dihydronaphthalene-1,2-diol dehydrogenase" (EC 1.3.1.20), encoded by Seq_2026 or Seq_3104.
- H+ + NADPH + caffeoyl-CoA ⇌ CoA + NADP(+) + (E)-caffeyl aldehyde in the cytoplasm. Caffeic aldehyde:DP+ oxidoreductase (CoA-caffeoylating) (EC 1.2.1.44), encoded by Seq_1298 or Seq_5458 or CIC11T00000001437.
- H+ + NADPH + 5-hydroxyferuloyl-CoA ⇌ CoA + NADP(+) + (E)-5-hydroxyconiferaldehyde in the cytoplasm. cinnamaldehyde:DP+ oxidoreductase (CoA-cinnamoylating) (EC 1.2.1.44), encoded by Seq_1298 or Seq_5458 or CIC11T00000001437.
- H+ + L-sorbose + NADPH ⇌ D-glucitol + NADP(+) in the cytoplasm. D-glucitol:DP+ oxidoreductase (EC 1.1.1.289), encoded by Seq_5357 or Seq_2923.
- D-glucitol [extracellular] ⇌ D-glucitol [cytoplasm]. D-sorbitol transport, encoded by YHR096C [Seq_1183] or YHR096C [Seq_4936].
- H+ + NADPH + L-xylo-3-hexulose ⇌ D-glucitol + NADP(+) in the cytoplasm. L-xylo-3-hexulose reductase, encoded by YMR226C [Seq_2272].
- palmitoyl-CoA [cytoplasm] ⇌ palmitoyl-CoA [endoplasmic reticulum]. palmitoyl-CoA transport, no gene assigned.
- palmitoyl-CoA [cytoplasm] ⇌ palmitoyl-CoA [endoplasmic reticulum membrane]. palmitoyl-CoA transport, cytoplasm-ER membrane, no gene assigned.
- palmitoyl-CoA [cytoplasm] ⇌ palmitoyl-CoA [lipid particle]. palmitoyl-CoA transport, cytoplasm-lipid particle, no gene assigned.
- H2O + palmitoyl-CoA → CoA + H+ + palmitate in the cytoplasm. palmitoyl-CoA hydrolase (EC 3.1.2.2, 3.1.2.22), encoded by Seq_3115.
- palmitate → 0.255421 fatty acid backbone + 0.256429 C16:0 chain in the cytoplasm. palmitate [cytoplasm] SLIME rxn, no gene assigned. NOTES: pseudo-reaction part of the SLIMEr formalism (PR #112); units in mg/gDWh
- 0.00246423 1-phosphatidyl-1D-myo-inositol backbone + 0.00947955 ergosterol + 0.00242697 ergosterol ester backbone + 0.000527808 fatty acid backbone + 0.00212207 phosphatidyl-L-serine backbone + 0.0091943 phosphatidylcholine backbone + 0.00247101 phosphatidylethanolamine backbone + 0.00244526 triglyceride backbone → lipid backbone in the cytoplasm. lipid backbone pseudoreaction, no gene assigned. NOTES: pseudo-reaction part of the SLIMEr formalism (PR #112); units in mg/gDWh
- lipid backbone + lipid chain → lipid in the cytoplasm. lipid pseudoreaction - merge, no gene assigned. PMID 18687109. NOTES: pseudo-reaction part of the SLIMEr formalism (PR #112); units in mg/gDWh
- 0.00288344 C16:0 chain + 0.00846227 C16:1 chain + 0.000808175 C18:0 chain + 0.00310481 C18:1 chain → lipid chain in the cytoplasm. lipid chain pseudoreaction, no gene assigned. NOTES: pseudo-reaction part of the SLIMEr formalism (PR #112); units in mg/gDWh
- palmitate [cytoplasm] ⇌ palmitate [peroxisome]. fatty acid transport, encoded by YKL188C [Seq_200] and YPL147W [Seq_3237].
- palmitate [extracellular] ⇌ palmitate [cytoplasm]. hexadecanoate (n-C16:0) transport, no gene assigned.
- palmitate [cytoplasm] ⇌ palmitate [endoplasmic reticulum membrane]. palmitate transport, cytoplasm-ER membrane, no gene assigned.
- palmitate [cytoplasm] ⇌ palmitate [lipid particle]. hexadecanoate (n-C16:0) transport, cytoplasm-lipid particle, no gene assigned.
- palmitate [cell envelope] ⇌ palmitate [cytoplasm]. palmitate transport, cell envelope-cytoplasm, no gene assigned.
- palmitate [mitochondrial membrane] ⇌ palmitate [cytoplasm]. palmitate transport, mitochondrial membrane-cytoplasm, no gene assigned.
- H+ [extracellular] + L-cysteine [extracellular] ⇌ H+ [cytoplasm] + L-cysteine [cytoplasm]. L-cystine transport, encoded by YDR508C [Seq_1249] or YDR508C [Seq_1764] or YDR508C [Seq_21] or YDR508C [Seq_3911] or YDR508C [Seq_4278] or YDR508C [Seq_4658] or CIC11T00000001530. PMID 9573211.
- H+ + L-cysteine + L-glycine + O-acetyl-L-homoserine + ribose-5-phosphate → 4-methyl-5-(2-phosphonooxyethyl)thiazole + acetate + ammonium + CO2 + gamma-aminobutyrate + 3 H2O + pyruvate in the cytoplasm. thiazole phosphate synthesis (ribose 5-phosphate), no gene assigned.
- D-xylulose 5-phosphate + H+ + L-cysteine + L-glycine + O-acetyl-L-homoserine → 4-methyl-5-(2-phosphonooxyethyl)thiazole + acetate + ammonium + CO2 + gamma-aminobutyrate + 3 H2O + pyruvate in the cytoplasm. thiazole phosphate synthesis (xylulose 5-phosphate), no gene assigned.
- H2O + L-cysteinylglycine ⇌ L-cysteine + L-glycine in the cytoplasm. L-cysteinylglycine dipeptidase (EC 3.4.13.-), encoded by YFR044C [Seq_2838]. NOTES: added after new annotation (PR #142)
- L-cysteine + oxygen → H+ + 3-sulfino-L-alanine in the cytoplasm. L-Cysteine:oxygen oxidoreductase (EC 1.13.11.20), encoded by Seq_3785.
- H2O + 3-sulfino-L-alanine → L-alanine + sulphite in the cytoplasm. 3-Sulfino-L-alanine 4-carboxy-lyase (EC 3.13.1.-), no gene assigned. NOTES: added after the Biolog update (PR #149); rhea:28278;3-sulfino-L-alanine_S Source
- sulphite [cytoplasm] → sulphite [extracellular]. sulfite transport, encoded by YPL092W [Seq_1209]. PMID 10870099.
- sulphite [cytoplasm] ⇌ sulphite [mitochondrion]. sulphite transport, no gene assigned. NOTES: added after Gapfilling (PR #185); MNXR104460
- hydrogen cyanide + thiosulfate ⇌ H+ + sulphite + thiocyanate in the mitochondrion. thiosulfate:cyanide sulfurtranserase (EC 2.8.1.1, 2.8.1.-), encoded by YOR251C [Seq_510] or YOR286W [Seq_5066]. NOTES: added after new annotation (PR #142)
- H+ [extracellular] + 3-sulfino-L-alanine [extracellular] ⇌ H+ [cytoplasm] + 3-sulfino-L-alanine [cytoplasm]. 3-Sulfino-L-alanine transport via proton antiport, no gene assigned. NOTES: added after the Biolog update (PR #149); seed:rxn12567;3-sulfino-L-alanine_S Source
- H+ [extracellular] + L-glycine [extracellular] ⇌ H+ [cytoplasm] + L-glycine [cytoplasm]. glycine transport, encoded by YDR508C [Seq_1249] or YPL265W [Seq_1368] or YDR508C [Seq_1764] or YDR508C [Seq_21] or YPL265W [Seq_3448] or YDR508C [Seq_3911] or YDR508C [Seq_4278] or YOR348C [Seq_4372] or YDR508C [Seq_4658] or YOR348C [Seq_5337] or CIC11T00000001530. PMID 9573211.
- L-glycine [cytoplasm] ⇌ L-glycine [mitochondrion]. glycine transport, encoded by YPR058W [Seq_1462].
- H2O + R-S-Cysteinylglycine ⇌ L-glycine + S-Substituted L-cysteine in the cytoplasm. Cys-Gly metallodipeptidase DUG1 (EC 3.4.13.-) (Deficient in utilization of glutathione protein 1) (GSH degradosomal complex subunit DUG1), encoded by YFR044C [Seq_2838]. NOTES: added after new annotation (PR #142)